Data on one enzyme class from the literature (BRENDA) (part 2 of 2)
Reaction: S-adenosyl-L-methionine + [phosphatase 2A protein]-leucine = S-adenosyl-L-homocysteine + [phosphatase 2A protein]-leucine methyl ester

Dudiki, T.; Kadunganattil, S.; Ferrara, J.; Kline, D.; Vijayaraghavan, S. Changes in carboxy methylation and tyrosine phosphorylation of protein phosphatase PP2A are associated with epididymal sperm maturation and motility (2015), PLoS ONE, 10, e0141961 .
Organisms: Bos taurus, Mus musculus
Natural substrates and products: S-adenosyl-L-methionine + [phosphatase 2A protein]-leucine -> S-adenosyl-L-homocysteine + [phosphatase 2A protein]-leucine methyl ester [Mus musculus, Bos taurus]
Cofactors: S-adenosyl-L-methionine [Mus musculus, Bos taurus]
Function: metabolism (in vivo demethylation of sperm PP2A in the epididymis, regulation of protein phosphatase activity in sperm) [Mus musculus, Bos taurus]; physiological function (the enzyme PP2A methyl transferase, LCMT1 responsible for transferring the methyl group from S-adenosyl methionine specifically to PP2A) [Mus musculus, Bos taurus]
Source tissue: brain [Mus musculus]; immunohistochemic enzyme detection in tissues [Mus musculus, Bos taurus]; semen (isolated from proximal caput, distal caput, and caudal regions of the epididymis) [Mus musculus, Bos taurus]; spermatozoon [Mus musculus, Bos taurus]; testis [Mus musculus, Bos taurus]

Enzyme: EC 2.1.1.233: [phosphatase 2A protein]-leucine-carboxy methyltransferase.
Dudiki 2015, Protein: LCMT1 (Q3T0H0) [Bos taurus]; Lcmt1 (A0A0U1RNF2) [Mus musculus]
Dudiki 2015, Names used: LCMT-1 [Mus musculus, Bos taurus]; LCMT1 [Mus musculus, Bos taurus]; leucine carboxyl methyltransferase 1 [Mus musculus, Bos taurus]; PP2A-methyltransferase [Mus musculus, Bos taurus]